# PRKACB
Organism: Homo sapiens
Identifier: P22694
Protein name: cAMP-dependent protein kinase catalytic subunit beta

Regulation collected from pathway and interaction resources:
- SMO (Protein smoothened) activates PRKACB [ACSN; PMID 17641202, 17688959, 18820483, 18997815, 19549984, 19592253, 20016067, 20643644, 20956384, 21209912]
- CAMP (Cathelicidin antimicrobial peptide) activates (majority of sources) or inhibits PRKACB [Cui2007, TCRcuration, Wang; PMID 15539636, 16460834, 23109003, 7935349]
- PRKAR1A (cAMP-dependent protein kinase type I-alpha regulatory subunit) inhibits PRKACB [HINT, KEGG-MEDICUS, SIGNOR, Wang; PMID 21880142, 32707033, 33961781, 26687711]
- PRKAR2B (cAMP-dependent protein kinase type II-beta regulatory subunit) inhibits PRKACB [Cui2007, HINT, KEGG-MEDICUS, SIGNOR, Wang; PMID 26496610, 32707033, 33961781, 26687711]
- PRKAR1B (cAMP-dependent protein kinase type I-beta regulatory subunit) inhibits PRKACB [HINT, KEGG-MEDICUS, SIGNOR, Wang; PMID 32707033, 33961781, 26687711]
- PRKAR2A (cAMP-dependent protein kinase type II-alpha regulatory subunit) inhibits PRKACB [Cui2007, HINT, KEGG-MEDICUS, SIGNOR, Wang; PMID 32707033, 33961781, 26687711]
- Signalling regulators without a cited paper, each activates PRKACB: ADCY1, ADCY2, ADCY3, ADCY4, ADCY5, ADCY6, ADCY7, ADCY8, ADCY9, BTK, CCNB1, CD2, CD247, CDK1, CSF2, DYRK4, FN1, GSK3B, IL3, ITGA4, ITGB1, MAPK3, MAPKAPK5, MYC, NPY4R, PPP2R5D, PRKX, RPS6KA4 [Wang]; BMPR1A, DCLK1, DYRK1B, RPS6KA5 [PhosphoNetworks, Wang]; RAPGEF5 [Cui2007, Wang]
- Signalling regulators without a cited paper, each acts on PRKACB: PRKACB [iPTMnet]
- AR (Androgen receptor) regulates transcription of PRKACB [HTRIdb; PMID 20610535]
- FOXP3 (Forkhead box protein P3) regulates transcription of PRKACB [HTRIdb; PMID 20554955]
- hsa-miR-23b-3p targets the mRNA of PRKACB [miRTarBase; PMID 22449550, 24916040]
- 153999 inhibits PRKACB [SIGNOR; PMID 22037378]
- Binding partners, no direction known: ADCY10 [Cui2007, Wang]; PRKACA [HINT, Wang; PMID 32707033, 33961781, 35271311]

Intercellular roles and location: intracellular, plasma membrane, receptor
NetPath pathways: Thyroid-stimulating hormone (TSH)
SignaLink pathways: T-cell receptor